Curated chemical-gene interactions, Comparative Toxicogenomics Database
Organism: Mus musculus

Effects on cell and tissue processes:
- the compound results in increased negative regulation of toll-like receptor 4 signaling pathway, in RAW 264.7 Cells (PMID 33706241)
- [the compound results in increased negative regulation of toll-like receptor 4 signaling pathway] inhibits the reaction [bisphenol A results in increased expression of IRAK4 protein modified form], in RAW 264.7 Cells (PMID 33706241)
- [the compound results in increased negative regulation of toll-like receptor 4 signaling pathway] inhibits the reaction [bisphenol A results in increased expression of MYD88 protein], in RAW 264.7 Cells (PMID 33706241)
- [the compound results in increased negative regulation of toll-like receptor 4 signaling pathway] inhibits the reaction [bisphenol A results in increased expression of NOS2 protein], in RAW 264.7 Cells (PMID 33706241)
- [the compound results in increased negative regulation of toll-like receptor 4 signaling pathway] inhibits the reaction [bisphenol A results in increased expression of PTGS2 protein], in RAW 264.7 Cells (PMID 33706241)
- [the compound results in increased negative regulation of toll-like receptor 4 signaling pathway] inhibits the reaction [bisphenol A results in increased positive regulation of nitric oxide biosynthetic process], in RAW 264.7 Cells (PMID 33706241)
- [the compound results in increased negative regulation of toll-like receptor 4 signaling pathway] inhibits the reaction [[bisphenol A results in increased positive regulation of nitric oxide biosynthetic process] which results in increased secretion of Nitric Oxide], in RAW 264.7 Cells (PMID 33706241)
- [the compound results in increased negative regulation of toll-like receptor 4 signaling pathway] inhibits the reaction [bisphenol A results in increased positive regulation of prostaglandin biosynthetic process], in RAW 264.7 Cells (PMID 33706241)
- [the compound results in increased negative regulation of toll-like receptor 4 signaling pathway] inhibits the reaction [[bisphenol A results in increased positive regulation of prostaglandin biosynthetic process] which results in increased secretion of Dinoprostone], in RAW 264.7 Cells (PMID 33706241)
- [the compound results in increased negative regulation of toll-like receptor 4 signaling pathway] inhibits the reaction [lipopolysaccharide, E coli O55-B5 results in increased expression of IRAK4 protein modified form], in RAW 264.7 Cells (PMID 33706241)
- [the compound results in increased negative regulation of toll-like receptor 4 signaling pathway] inhibits the reaction [lipopolysaccharide, E coli O55-B5 results in increased expression of MYD88 protein], in RAW 264.7 Cells (PMID 33706241)
- [the compound results in increased negative regulation of toll-like receptor 4 signaling pathway] inhibits the reaction [lipopolysaccharide, E coli O55-B5 results in increased expression of NOS2 protein], in RAW 264.7 Cells (PMID 33706241)
- [the compound results in increased negative regulation of toll-like receptor 4 signaling pathway] inhibits the reaction [lipopolysaccharide, E coli O55-B5 results in increased expression of PTGS2 protein], in RAW 264.7 Cells (PMID 33706241)
- [the compound results in increased negative regulation of toll-like receptor 4 signaling pathway] inhibits the reaction [lipopolysaccharide, E coli O55-B5 results in increased positive regulation of nitric oxide biosynthetic process], in RAW 264.7 Cells (PMID 33706241)
- [the compound results in increased negative regulation of toll-like receptor 4 signaling pathway] inhibits the reaction [[lipopolysaccharide, E coli O55-B5 results in increased positive regulation of nitric oxide biosynthetic process] which results in increased secretion of Nitric Oxide], in RAW 264.7 Cells (PMID 33706241)
- [the compound results in increased negative regulation of toll-like receptor 4 signaling pathway] inhibits the reaction [lipopolysaccharide, E coli O55-B5 results in increased positive regulation of prostaglandin biosynthetic process], in RAW 264.7 Cells (PMID 33706241)
- [the compound results in increased negative regulation of toll-like receptor 4 signaling pathway] inhibits the reaction [[lipopolysaccharide, E coli O55-B5 results in increased positive regulation of prostaglandin biosynthetic process] which results in increased secretion of Dinoprostone], in RAW 264.7 Cells (PMID 33706241)

Compound: Inflammation Mediators (MeSH D018836)
